NFKBIZ (Homo sapiens): relations recorded in Comparative Toxicogenomics Database
Pathway Commons computed the links between genes from records about chemicals. Many just mean that two genes share a chemical or a treatment in the cited papers.

NFKBIZ has its expression controlled by EGF [PMID 24758408]; IL1B [PMID 20511231]; NOG [PMID 27188386]; PPARA [PMID 19710929].
NFKBIZ has its state changed by AQP7 [PMID 11972053, 32406909]; AQP9 [PMID 11972053, 19341753, 32406909]; AS3MT [PMID 28537708, 32406909]; CTSL [PMID 23968587, 32406909]; GSTO1 [PMID 16930657, 32406909]; PNP [PMID 12928150, 19248796, 32406909]; SLCO1B1 [PMID 16479312, 32406909].
NFKBIZ is affected by 17beta-estradiol [PMID 19167446, 24758408, 32145629]; 2,3,7,8-tetrachlorodibenzodioxine [PMID 17942748, 18691609, 19770486, 19933214, 20511231, 21570461 and 3 more]; 2-methylcholine [PMID 21179406]; 4,4'-sulfonyldiphenol [PMID 31601247]; 5-aza-2'-deoxycytidine [PMID 23300844]; Arsenic [PMID 25304211]; Lactic Acid [PMID 30851411]; Licochalcone B [PMID 33647349]; N(alpha)-methyl-L-tryptophan [PMID 31054353]; Resveratrol [PMID 19397895]; S-(1,2-dichlorovinyl)-L-cysteine [PMID 35811015]; Zinc deficiency [PMID 18593933]; acetylsalicylic acid [PMID 15928584]; acrolein [PMID 32699268]; aflatoxin B1 [PMID 27153756]; all-trans-retinoic acid [PMID 23830798, 33167477]; alpha-pinene [PMID 32699268]; amiodarone [PMID 19774075]; aristolochic acid A [PMID 33212167]; arsenite(3-) [PMID 32406909]; benzo[a]pyrene diol epoxide I [PMID 19150397, 20018196, 20382639]; benzoates [PMID 29472718]; beta-naphthoflavone [PMID 32151702]; bisphenol A [PMID 29275510, 31601247]; calcitriol [PMID 16002434].
NFKBIZ is affected by cannabidiol [PMID 33244087]; cisplatin [PMID 23300844]; copper(II) sulfate [PMID 19549813]; crocidolite asbestos [PMID 24160326, 29523930]; crotonaldehyde [PMID 20471460]; cyclosporin A [PMID 20106945, 25562108]; diallyl trisulfide [PMID 34995734]; dieldrin [PMID 31068361]; dorsomorphin [PMID 27188386]; formaldehyde [PMID 17938736]; lipopolysaccharide [PMID 25890327, 26582142, 35811015]; methylisothiazolinone [PMID 31629900]; methylmercury chloride [PMID 28001369]; naphthoquinone [PMID 23811387]; ozone [PMID 32699268, 35430440]; p-chloromercuribenzoic acid [PMID 26272509, 27188386]; paracetamol [PMID 21420995, 32479839]; perfluorononanoic acid [PMID 32588087]; phenylmercury acetate [PMID 26272509, 27188386]; phorbol 13-acetate 12-myristate [PMID 31068361]; pirinixic acid [PMID 19710929]; progesterone [PMID 21795739]; rotenone [PMID 33512557]; sanguinarine [PMID 24345465]; silicon dioxide [PMID 25895662].
NFKBIZ is affected by sodium arsenite [PMID 34032870, 36209798]; sulforaphane [PMID 31838189]; tebufenpyrad [PMID 33512557]; torcetrapib [PMID 23228038]; tris(2-butoxyethyl) phosphate [PMID 29024780]; urethane [PMID 28818685]; valproic acid [PMID 23179753, 25979313, 28001369, 29154799]; volatile organic compound [PMID 32699268]; zoledronic acid [PMID 24714768].
NFKBIZ is in a complex with G3BP1.